# CIAO2B
Organism: Homo sapiens
Identifier: Q9Y3D0
Protein name: Cytosolic iron-sulfur assembly component 2B

Regulation collected from pathway and interaction resources:
1. AR (Androgen receptor) regulates transcription of CIAO2B [HTRIdb; PMID 20610535]
2. Binding partners, no direction known: CIAO1 [HINT, HPRD, HuRI, IntAct, SPIKE; PMID 23585563, 28178521, 16189514, 21516116, 25416956, 32296183, 17145710]; MMS19 [HINT, IntAct; PMID 23585563, 28178521, 33961781]

Intercellular roles and location: intracellular